Regulon: SdpR regulon
Organism: Bacillus cereus ATCC 14579
Source: RegPrecise 3
Regulator type: Transcription factor
Regulation mode: repressor
Size: 2 genes in 1 operons
Method: comparative genomics reconstruction; positions are relative to the first gene's start codon
Biological process: Toxin-antitoxin system
Effector: SdpI, signal transduction protein
Regulator family: ArsR
Regulator locus tag: BC4834
Regulog: SdpR - Bacillales

Regulated operons:
- sdpR-sdpI. Site: GTTTAGATAAATATCTAAAT at -47 (score 6.1). Genes: sdpR (BC4834): Transcriptional regulator of SdpC resistance operon; sdpI (BC4833): Integral membrane SdpC antitoxin.
